Category: Macrophages
Organism: Homo sapiens
Source: CellTypist, cell subtype

Members (12):
1. AIF1, APOC1, APOE, C1QA, C1QB, CD68, FTL, GNLY, IGFBP1, PTPRC, RNASE1, TREM2